RALGAPA2 (Homo sapiens): relations recorded in Comparative Toxicogenomics Database
This database curates links between chemicals and genes. Its gene-to-gene pairs are inferred by rule, often only because both genes are linked to the same chemical, so the cited papers may not show a direct effect.

RALGAPA2 has its expression controlled by TGFB1 [PMID 30165855].
RALGAPA2 is affected by (-)-epigallocatechin 3-gallate [PMID 22079256]; 17beta-estradiol [PMID 30165855]; 2,3,7,8-tetrachlorodibenzodioxine [PMID 26238291]; 3-methylcholanthrene [PMID 20348232]; Arsenic [PMID 25304211]; FR900359 [PMID 37730182]; Lactic Acid [PMID 30851411]; N(alpha)-methyl-L-tryptophan [PMID 31054353]; aflatoxin B1 [PMID 27153756, 28458013]; aristolochic acid A [PMID 33212167]; benzo[a]pyrene [PMID 26238291, 27901495, 30157460, 32234424]; benzo[e]pyrene [PMID 30157460]; bisphenol A [PMID 25181051, 29275510]; caffeine [PMID 35688186]; calcitriol [PMID 21592394]; cisplatin [PMID 27594783]; dicrotophos [PMID 28302478]; doxorubicin [PMID 29803840]; entinostat [PMID 27188386]; hexadecanoic acid [PMID 28073184]; leflunomide [PMID 28988120]; methapyrilene [PMID 30157460]; methyl methanesulfonate [PMID 23649840]; methylmercury chloride [PMID 23179753, 26272509, 28001369]; nickel sulfate [PMID 22714537].
RALGAPA2 is affected by ozone [PMID 35430440]; paracetamol [PMID 21420995]; potassium chromate [PMID 22079256]; propanal [PMID 26079696]; sodium arsenite [PMID 22714537]; sunitinib [PMID 31533062]; testosterone [PMID 21592394]; thimerosal [PMID 27188386]; urethane [PMID 28818685]; valproic acid [PMID 23179753, 24383497, 28001369].
RALGAPA2 is in a complex with AHR.